Curated chemical-gene interactions, Comparative Toxicogenomics Database
Organism: Mus musculus

The compound metabolite results in increased secretion of protein:
- Ifng (PMID 17077186)

The compound metabolite results in increased expression of protein:
- Mmp7 (PMID 17077186)

Interactions in context:
- [Trichloroethylene results in increased abundance of the compound] which affects the methylation of IFNG promoter (PMID 38518092)
- [Trichloroethylene results in increased abundance of the compound] which results in increased expression of IFNG mRNA (PMID 38518092)
- [Trichloroethylene results in increased abundance of the compound] which results in increased secretion of IFNG protein (PMID 38518092)
- [Trichloroethylene results in increased abundance of the compound] which results in increased expression of IL10 mRNA (PMID 38518092)
- [Trichloroethylene results in increased abundance of the compound] which results in increased expression of TBX21 mRNA (PMID 38518092)

Effects on cell and tissue processes:
- [[[Trichloroethylene results in increased abundance of the compound] which affects regulation of DNA methylation] which affects regulation of gene expression] which affects regulation of T-helper 1 cell differentiation, in Th1 Cells (PMID 38518092)

Compound: trichloroacetaldehyde (MeSH C021100)
